EC 3.4.22.46: L-peptidase (BRENDA) (part 2 of 2)
Reaction: autocatalytically cleaves itself from the polyprotein of the foot-and-mouth disease virus by hydrolysis of a Lys-/-Gly bond, but then cleaves host cell initiation factor eIF-4G at bonds -Gly-/-Arg- and -Lys-/-Arg-

Shan, H.; Pasin, F.; Valli, A.; Castillo, C.; Rajulu, C.; Carbonell, A.; Simon-Mateo, C.; Garcia, J.A.; Rodamilans, B. The Potyviridae P1a leader protease contributes to host range specificity (2015), Virology, 476, 264-270.
Organisms: cucumber vein yellowing virus
Protein: Q1G2C1
Function: physiological function (host-dependent separation of the enzyme from the remainder of the polyprotein is essential for suppressing RNA silencing defenses and for efficient viral infection)
Variants: S484A (the mutation abrogates protease activity)
Subunits: x * 113600, P1a-HCPro unprocessed product, SDS-PAGE
Molecular weight: 113600 Da (x * 113600, P1a-HCPro unprocessed product, SDS-PAGE)
Names used: leader protease; P1a protein

Lagedroste, M.; Smits, S.H.J.; Schmitt, L. Substrate specificity of the secreted nisin leader peptidase NisP (2017), Biochemistry, 56, 4005-4014 .
Organisms: Lactococcus lactis subsp. lactis
Protein: nisP (Q07596)
Natural substrates and products: nisin-(leader peptide) + H2O -> nisin + leader peptide (after translocation into the extracellular space, the leader peptide is cleaved by the leader peptidase NisP, resulting in active nisin. NisP recognizes the cleavage site GASPR-/-IT located at the C-terminal end of the leader peptide)
Substrates and products: nisin-(leader peptide) + H2O -> nisin + leader peptide
Localisation: extracellular
Names used: leader peptidase NisP

Rodriguez Pulido, M.; Sanchez-Aparicio, M.T.; Martinez-Salas, E.; Garcia-Sastre, A.; Sobrino, F.; Saiz, M. Innate immune sensor LGP2 is cleaved by the Leader protease of foot-and-mouth disease virus (2018), PLoS Pathog., 14, e1007135 .
Organisms: Foot-and-mouth disease virus
Natural substrates and products: RNA helicase LGP2 + H2O -> ? (LGP2 cleavage by the Leader protease of aphthoviruses may represent an antagonistic mechanism for immune evasion)
Substrates and products: RNA helicase LGP2 + H2O -> ?
Function: physiological function (LGP2 cleavage by the Leader protease of aphthoviruses may represent an antagonistic mechanism for immune evasion)
Names used: leader protease; Lpro

Atallah, O.; Kang, S.; El-Mohtar, C.; Shilts, T.; Bergua, M.; Folimonova, S. A 5-proximal region of the Citrus tristeza virus genome encoding two leader proteases is involved in virus superinfection exclusion (2016), Virology, 489, 108-115 .
Organisms: Citrus tristeza virus
Function: the region encoding leader proteases plays a role in the superinfection exclusion (SIE), a phenomenon in which a primary virus infection prevents a secondary infection with the same or closely related virus
Names used: leaderprotease L1; leaderprotease L2